Organism: Pseudomonas aeruginosa PAO1
Location: Cytoplasmic
General function: coenzyme biosynthetic process, heme biosynthetic process

## Gene Ontology
Process: coenzyme biosynthetic process; heme biosynthetic process

Protein: NirG (nirG, PA0513); also called nirG